Reaction: 3 NADH + 3 H(+) + 5-nitro-o-toluidine = 2,4-diaminotoluene + 3 NAD(+) + 2 H2O
Mass and charge balanced.
Compounds:
- NADH (MNXM10; chebi:57945), C21H27N7O14P2, charge -2, SMILES NC(=O)C1=CN([C@@H]2O[C@H](COP(=O)([O-])OP(=O)([O-])OC[C@H]3O[C@@H](N4C=NC5=C4N=CN=C5N)[C@H](O)[C@@H]3O)[C@@H](O)[C@H]2O)C=CC1
- H(+) (MNXM1; mnx:PROTON), H, charge 1, SMILES [H+]
- 5-nitro-o-toluidine (MNXM5456; chebi:66891), C7H8N2O2, charge 0, SMILES CC1=CC=C([N+](=O)[O-])C=C1N
- 2,4-diaminotoluene (MNXM6679; chebi:34237), C7H10N2, charge 0, SMILES CC1=CC=C(N)C=C1N
- NAD(+) (MNXM8; chebi:57540), C21H26N7O14P2, charge -1, SMILES NC(=O)C1=CC=C[N+]([C@@H]2O[C@H](COP(=O)([O-])OP(=O)([O-])OC[C@H]3O[C@@H](N4C=NC5=C4N=CN=C5N)[C@H](O)[C@@H]3O)[C@@H](O)[C@H]2O)=C1
- H2O (WATER; mnx:WATER), H2O, charge 0, SMILES [H]O[H]

The same reaction in each source database:
- KEGG: 2-Amino-4-nitrotoluene + 3 NADH + 3 H+ <=> 2,4-Diaminotoluene + 3 NAD+ + 2 H2O
- ModelSEED: 3 NADH + 3 H+ + 2-Amino-4-nitrotoluene = 2 H2O + 3 NAD + 2,4-Diaminotoluene

Names: R09230
EC numbers: 1.7.1.-
Source identifiers: KEGG R09230, ModelSEED rxn16092
MetaNetX MNXR112667
